GLP-1R signaling in GnRH neurons and its proposed action on presynaptic GABA release
Glucagon-Like Peptide-1 Excites Firing and Increases GABAergic Miniature Postsynaptic Currents (mPSCs) in Gonadotropin-Releasing Hormone (GnRH) Neurons of the Male Mice via Activation of Nitric Oxide (NO) and Suppression of Endocannabinoid Signaling Pathways. Imre Farkas, et al. Front Cell Neurosci. 2016;10:214. PMC5018486, F8

Schematic illustration of GLP-1R signaling in GnRH neurons and its proposed action on presynaptic GABA release. Effect of the GLP-1R agonist (Exendin-4) or antagonist (Exendin-3) is mediated by G-protein complex, which may activate two retrograde signaling cascades. The first pathway involves activation of the intracellular TRPV1 which decreases postsynaptic production and release of 2-AG resulting in the suppression of inhibition of the presynaptic GABA release. The second one involves the release of NO produced by nNOS which increases the release probability and vesicular reuptake of GABA at the presynaptic terminal. Abbreviations: GLP-1R, glucagon-like peptide 1 receptor; AC, adenylate cyclase; Gα, Gβ, Gγ, G-protein subunits; DAG, diacylglycerol; DGL, DAG-lipase; CB1, cannabinoid receptor type-1; AM251, CB1 antagonist; 2-AG, 2-arachidonoylglycerol; GABAA-R, GABAA receptor; PKA, protein kinase A; nNOS, neuronal nitric oxide synthase; L-NAME, Nω-Nitro-L-arginine methyl ester hydrochloride, a NOS inhibitor; NPLA, N5-[Imino(propylamino)methyl]-L-ornithine hydrochloride, a nNOS inhibitor; GDP-β-S, GDP-Beta-S trilithium salt, a G-protein inhibitor; CPTIO, Carboxy-PTIO potassium salt, a NO scavenger; TRPV1, transient receptor potential vanilloid 1; AEA, anandamide; AMG9810, TRPV1 antagonist; FAAH, fatty acid amide hydrolase; PF3845, FAAH-inhibitor. Red lines depict inhibitory actions, blue line refers to excitatory action, and dotted lines represent hypothetical relations.
